L-alanine degradation via dehydrogenase pathway in Staphylococcus saprophyticus subsp. saprophyticus (strain ATCC 15305 / DSM 20229 / NCIMB 8711 / NCTC 7292 / S-41)

Class: Amino-acid degradation

Sub-pathway: NH(3) and pyruvate from L-alanine
Step 1 of 1: Alanine dehydrogenase, gene ald (SSP1057), UniProt Q49YD9, EC 1.4.1.1
  L-alanine + NAD(+) + H2O = pyruvate + NH4(+) + NADH + H(+) [RHEA:18405]
  Function: Catalyzes the reversible reductive amination of pyruvate to L-alanine. May play a role in cell wall synthesis as L-alanine is an important constituent of the peptidoglycan layer (By similarity).
